# ATH11, ABC transporter A family member 9 (Arabidopsis thaliana)

Lipid-related gene in the LIPID MAPS Proteome Database (LMP009741). Gene ID 836295. UniProt Q9FLT5.

Synonyms: ABC2 homolog 11; ARABIDOPSIS THALIANA ABC2 HOMOLOG 11; ATATH11; ATH11; MAC9.4; MAC9_4
Alternate names: ABC transporter A family member 9
Disruption Phenotype: Reduced seed size with abnormal morphology and reduced triacylglycerol content. Retarded growth on medium lacking sucrose. {ECO:0000269 PubMed:23269834}.
Function: Mediates the transport of acyl-CoAs and/or free fatty acids to the endoplasmic reticulum. Has no effect on the selectivity of fatty acid incorporation into triacylglycerol or further desaturation steps. {ECO:0000269 PubMed:23269834}.
Similarity: Belongs to the ABC transporter superfamily. ABCA family. CPR flippase (TC 3.A.1.211) subfamily. {ECO:0000305}.
Similarity: Contains 1 ABC transporter domain. {ECO:0000255 PROSITE-ProRule:PRU00434}.
Subcellular Location: Endoplasmic reticulum membrane {ECO:0000269 PubMed:23269834}; Multi-pass membrane protein {ECO:0000269 PubMed:23269834}.
Tissue Specificity: Highly expressed in siliques. Detected in seedlings, rosette leaves, stems and flowers. {ECO:0000269 PubMed:23269834}.
GO function: ATPase activity (IEA); ATP binding (IEA); fatty acid transporter activity (IDA)
GO process: fatty acid transport (IDA); seed development (IMP)
GO component: endoplasmic reticulum (IDA); integral component of membrane (IEA)
Domains: AAA+ ATPase domain; ABC transporter A, ABCA; ABC transporter, conserved site; ABC_transporter-like; P-loop containing nucleoside triphosphate hydrolase